Midline-1 (gene MID1, UniProt O15344, HMDBP09282); also called Midin, Midline 1 RING finger protein, Putative transcription factor XPRF, RING finger protein 59, Tripartite motif-containing protein 18

Organism: Homo sapiens
Type: enzyme
EC: 2.3.2.27
Location: Cytoplasm; Cytoplasm; Cytoplasm; cytoskeleton; cytoskeleton; spindle
General function: Involved in zinc ion binding
Specific function: May have E3 ubiquitin ligase activity which targets the catalytic subunit of protein phosphatase 2 for degradation
Domains: zf-B_box (PF00643), fn3 (PF00041), SPRY (PF00622)

Associated metabolites
Adenosine monophosphate; Pyrophosphate; Adenosine triphosphate; Phosphate

Gene Ontology
Component: intracellular; cell part
Function: protein binding; ion binding; zinc ion binding; transition metal ion binding; binding; metal ion binding; cation binding

References
PMID 14702039, PMID 15489334, PMID 17081983, PMID 19413330, PMID 9354791, PMID 9425238, PMID 9722948, PMID 11030761, PMID 11331580, PMID 10400985, PMID 10077590, PMID 11685209, PMID 11806752, PMID 16529770, PMID 9718340, PMID 15558842